Pathway figure: Sna3 is an Rsp5 Adaptor Protein that Relies on Ubiquitination for its MVB Sorting
Paper: Sna3 is an Rsp5 Adaptor Protein that Relies on Ubiquitination for its MVB Sorting. Chris Macdonald, et al. Traffic. ;13(4):586-598. PMC3336005, Figure 4

Caption: A) Rsp5 is recruited to Mup1 in response to high levels of methionine through interaction with the Art1 adaptor protein. This association with Rsp5 results in the ubiquitination of Art1.B) Mup1 is also internalized in response to nutrient stress, where Rsp5 can be recruited to Mup1 via Sna3, which can act as a complementary adaptor protein. There is partial redundancy between Art1 and Sna3, each of which contributes to MVB sorting. Sna3 can also be ubiquitinated by Rsp5.C) A lysineless version of Sna3 (cytosolic lysine to arginine mutations), which can still associate with both Rsp5 and Mup1, fosters ubiquitination of Mup1 and uses Mup1~Ub to enter the MVB pathway.
